COPS3
Type: protein
Organism: Homo sapiens
Identifier: Q9UNS2
Protein name: COP9 signalosome complex subunit 3

Targets:
COPS3 stabilizes SOS1 by binding. PMID 30631038
COPS3 is a component of COP9 signalosome variant 1 (complex). PMID 18850735
COPS3 is a component of COP9 signalosome variant 2 (complex). PMID 18850735